Levels of miR-146a and miR-146b are regulated by innate immune signaling
PMC5070718

Candidate Homo sapiens genes, from OCR of the figure and alias matching: TLR2, TLR3, TLR4, IRAK1, TRAF6, STAT3, CARD10, CCL20, CCL5
